mTOR/STAT3 signaling pathway in T helper 17 cells
Clinical significance of Th17 cells in kidney transplantation. Byung Ha Chung, et al. Korean J Intern Med. 2018 Sep;33(5):860-866. PMC6129639, F3

Effec inhibitors on the mTOR/signal transducer and activator of transcription 3 (STAT3) signaling pathway in T helper 17 (Th17) cells. PI3K, phosphoinositide 3-kinase; S6K1, ribosomal protein S6 kinase beta-1.

Candidate Homo sapiens genes, from OCR of the figure and alias matching: AKT3, AKT1, RPS6KB1, MTOR, PIK3CG, PIK3CA, AKT2, STAT3, PIK3R3, PIK3CB, PIK3CD, PIK3R4, PIK3R5, PIK3R6
